MNXR150353: L-methionine:2-oxo-acid aminotransferase

Reaction: 4-methylsulfanyl-2-oxobutanoate + an L-alpha-amino acid = a 2-oxo acid + L-methionine
Not balanced or not checked.
Compounds:
- 4-methylsulfanyl-2-oxobutanoate (MNXM276; chebi:16723), C5H7O3S, charge -1, SMILES CSCCC(=O)C(=O)[O-]
- an L-alpha-amino acid (MNXM381; chebi:59869), C2H4NO2*, charge 0, SMILES [*][C@H]([NH3+])C(=O)[O-]
- a 2-oxo acid (named as in the source reaction)
- L-methionine (MNXM738804; chebi:57844), C5H11NO2S, charge 0, SMILES CSCC[C@H]([NH3+])C(=O)[O-]
EC numbers: 2.6.1.88 (methionine transaminase)

The same reaction in each source database:
- KEGG R08618 (L-methionine:2-oxo-acid aminotransferase): L-Methionine + 2-Oxo acid <=> 4-Methylthio-2-oxobutanoic acid + L-Amino acid
